# Integrin alphaL-beta2 complex
Organism: Mus musculus
Complex Portal accession: CPX-3128
Also called: alpha-L/beta-2 integrin complex; Cell surface adhesion glycoproteins LFA-1; Integrin CD11a-CD18; alphaL-beta2 integrin complex
Assembly: Heterodimer

Cell adhesion, bi-directional signaling receptor which functions as a link between the extra-cellular matrix and the cytoskeleton. Receptor for ICAM1, ICAM2, ICAM3 and ICAM4.

Properties: Heterodimer of an alpha and a beta subunit. The alpha subunit is composed of an heavy and a light chain linked by a disulfide bond. The ligand-binding site forms in a region at the intersection of the integrin alpha-chain beta-propeller and the betaI domain, with the alpha chain being central in determining ligand specificity.

Gene Ontology: alphaL-beta2 integrin complex (GO:0034687); transmembrane signaling receptor activity (GO:0004888); integrin-mediated signaling pathway (GO:0007229); cell-matrix adhesion (GO:0007160)

Components:
1. Itgb2 (Integrin beta-2, UniProt P11835), 1 copy
2. Itgal (Integrin alpha-L, UniProt P24063), 1 copy

Evidence: biological system reconstruction evidence based on inference from background scientific knowledge used in manual assertion (ECO:0005547)
References: PMID 19693543, PMID 12297042